Graphical Scheme
Therapeutic potential of EVs loaded with CB2 receptor agonist in spinal cord injury via the Nrf2/HO-1 pathway. Imran Ibrahim Shaikh, et al. Redox Rep. 2024 Oct 28;29(1). PMC11520104, F7

Graphical Scheme. 1. Scheme of Exosome-Loaded AM1241 2. A diagram illustrating, Exosome-Loaded AM1241 enhances cognitive function in SCI mice by reducing inflammation, oxidative stress, and neural apoptosis while promoting neuronal regeneration, primarily through the activation of the Nrf2/Ho-1 signaling pathway

Candidate Homo sapiens genes, from OCR of the figure and alias matching: FBXO8, FBRS, CCL3, MICE, CNR2, GABPA, NFE2L2, TSPO, CHRM3, CORD1, HMOX1, SOD1, SOD2, SOD3, BCL2, TNF, IL6, IL1A, IL1B, BAX
